A biochemical reaction

Equation:
[Protein]-L-cysteine + Pyridinium-3,5-biscarboxylic acid mononucleotide + ATP + Reduced acceptor <=> [Protein]-L-cysteine + Pyridinium-3-carboxy-5-thiocarboxylic acid mononucleotide + AMP + Diphosphate + Acceptor

Compounds:
* ATP (C00002, C10H16N5O13P3)
* Diphosphate (C00013, H4P2O7)
* AMP (C00020, C10H14N5O7P)
* Acceptor (C00028)
* Reduced acceptor (C00030)
* [Protein]-L-cysteine (C02743, C4H6N2O2SR2)
* Pyridinium-3,5-biscarboxylic acid mononucleotide (C21851, C12H15NO11P)
* Pyridinium-3-carboxy-5-thiocarboxylic acid mononucleotide (C21878, C12H15NO10PS)

Name of this reaction: pyridin-1-ium-3-carboxylate-5-thiocarboxylate mononucleotide sufo-lyase
KEGG reaction R13530

Enzymes:
* extrinsic cysteine-dependent pyridinium-3,5-bisthiocarboxylic acid mononucleotide synthase (EC 4.4.1.45)

Comment:
* two-step reaction (see R12059+R13531)
